Polypeptide chain elongation in Legionella pneumophila (strain Corby)

Class: Protein biosynthesis

Member: Elongation factor P, gene efp (LPC_0366), UniProt A5IAG1
  Location: Cytoplasm
  Function: Involved in peptide bond synthesis. Alleviates ribosome stalling that occurs when 3 or more consecutive Pro residues or the sequence PPG is present in a protein, possibly by augmenting the peptidyl transferase activity of the ribosome. Modification of Lys-34 is required for alleviation.
  Evidence for the pathway: by sequence model
